Organism: Flavobacterium johnsoniae (strain ATCC 17061 / DSM 2064 / JCM 8514 / BCRC 14874 / CCUG 350202 / NBRC 14942 / NCIMB 11054 / UW101) (Cytophaga johnsonae)

Sub-pathway: CO(2) and NH(3) from urea (urease route)
Step 1 of 1: Urease subunit gamma, gene ureA (Fjoh_4837), UniProt A5FAD3, EC 3.5.1.5
  urea + 2 H2O + H(+) = hydrogencarbonate + 2 NH4(+) [RHEA:20557]
  Location: Cytoplasm
  Evidence for the pathway: by sequence model
Step 1 of 1: Urease subunit beta, gene ureB (Fjoh_4836), UniProt A5FAD2, EC 3.5.1.5
  urea + 2 H2O + H(+) = hydrogencarbonate + 2 NH4(+) [RHEA:20557]
  Location: Cytoplasm
  Evidence for the pathway: by sequence model
Step 1 of 1: Urease subunit alpha, gene ureC (Fjoh_4835), UniProt A5FAD1, EC 3.5.1.5
  urea + 2 H2O + H(+) = hydrogencarbonate + 2 NH4(+) [RHEA:20557]
  Cofactors: Ni cation
  Location: Cytoplasm
  Evidence for the pathway: by sequence model

Pathway: urea degradation (nitrogen metabolism) in Flavobacterium johnsoniae (strain ATCC 17061 / DSM 2064 / JCM 8514 / BCRC 14874 / CCUG 350202 / NBRC 14942 / NCIMB 11054 / UW101) (Cytophaga johnsonae).
